An enzyme

Reaction:
- ATP + beta-D-fructose 6-phosphate = ADP + beta-D-fructose 2,6-bisphosphate

Reactions in KEGG:
- ATP + D-Fructose 6-phosphate <=> ADP + beta-D-Fructose 2,6-bisphosphate (R13202)
- ATP + beta-D-Fructose 6-phosphate <=> ADP + beta-D-Fructose 2,6-bisphosphate (R02732)

Substrates:
- ATP; beta-D-fructose 6-phosphate

Products:
- ADP; beta-D-fructose 2,6-bisphosphate

Pathways:
- Fructose and mannose metabolism (map00051)
- Metabolic pathways (map01100)

The enzyme described above: 6-phosphofructo-2-kinase
EC 2.7.1.105
Class: Transferases > Transferring phosphorus-containing groups > Phosphotransferases with an alcohol group as acceptor
Systematic name: ATP:beta-D-fructose-6-phosphate 2-phosphotransferase
Also called: phosphofructokinase 2; 6-phosphofructose 2-kinase; 6-phosphofructo-2-kinase (phosphorylating); fructose 6-phosphate 2-kinase; ATP:D-fructose-6-phosphate 2-phosphotransferase

Comment:
- Not identical with EC 2.7.1.11 6-phosphofructokinase. The enzyme co-purifies with EC 3.1.3.46 fructose-2,6-bisphosphate 2-phosphatase.

Orthologs:
- 6-phosphofructo-2-kinase / fructose-2,6-biphosphatase 1 (PFKFB1, K19028): human PFKFB1
- 6-phosphofructo-2-kinase / fructose-2,6-biphosphatase 3 (PFKFB3, K01103): human PFKFB1, PFKFB2, PFKFB3, PFKFB4; Arabidopsis F2KP
- 6-phosphofructo-2-kinase / fructose-2,6-biphosphatase 2 (PFKFB2, K19029): human PFKFB2; budding yeast FBP26
- 6-phosphofructo-2-kinase / fructose-2,6-biphosphatase 4 (PFKFB4, K19030): human PFKFB4; budding yeast YLR345W
- 6-phosphofructo-2-kinase (PFK, K00900): budding yeast PFK26, PFK27

History:
- EC 2.7.1.105 created 1984

References:
- Van Schaftingen E and Hers HG. Phosphofructokinase 2: the enzyme that forms fructose 2,6-bisphosphate from fructose 6-phosphate and ATP. Biochem Biophys Res Commun 101:1078-84 (1981) PMID:6458291
